alpha-L-Rha-(1->3)-alpha-D-GlcNAc6Ac-PP-Und (cpd47424) in ModelSEED biochemistry

formula C71H115NO17P2, charge -2, mass 1316.634; SMILES CC(=O)N[C@H]1[C@@H](OP(=O)([O-])OP(=O)([O-])OC/C=C(/C)CC/C=C(/C)CC/C=C(/C)CC/C=C(/C)CC/C=C(/C)CC/C=C(/C)CC/C=C(/C)CC/C=C(/C)CC/C=C(\C)CC/C=C(\C)CCC=C(C)C)O[C@H](COC(C)=O)[C@@H](O)[C@@H]1O[C@@H]1O[C@@H](C)[C@H](O)[C@@H](O)[C@H]1O; InChIKey AEPANDBCYBKJPN-LDWYZUIKSA-L

Synonyms: alpha-L-rhamnopyranosyl-(1->3)-N,6-diacetyl-alpha-D-glucosaminyl-diphospho-ditrans,octacis-undecaprenol

MetaCyc CPD-24430

Formed in:
- dTDP-rhamnose + 6-O-acetyl-alpha-D-GlcNAc-PP-Und <=> H+ + dTDP + alpha-L-Rha-(1->3)-alpha-D-GlcNAc6Ac-PP-Und (rxn60072)
Consumed in:
- UDP-GalNAc + alpha-L-Rha-(1->3)-alpha-D-GlcNAc6Ac-PP-Und <=> UDP + H+ + beta-D-GalNAc-(1->4)-alpha-L-Rha-(1->3)-alpha-D-GlcNAc6Ac-PP-Und (rxn57124)